GP Ib-IX-V complex (GP Ib-IX-V complex [plasma membrane])
Signalling relations curated in SPIKE. Organism: Homo sapiens.
Generated from Reactome GP_Ib_IX_V_complex__plasma_membrane_1. Matched to Reactome GP Ib-IX-V complex [platelet alpha granule membrane]. Matched to Reactome GPIb:GPIX:GPV complex [plasma membrane]

Complex with members: GP9, GP5, GPIb
Member of: factor XI:GPIb:GPIX:GPV complex (complex)